Reaction: 2-demethylmenaquinone-8 + a reduced two electron carrier = 2-demethylmenaquinol-8 + Acceptor
Not balanced or not checked.
Compounds:
- 2-demethylmenaquinone-8 (MNXM2178; chebi:48455), C50H70O2, charge 0, SMILES CC(C)=CCC/C(C)=C/CC/C(C)=C/CC/C(C)=C/CC/C(C)=C/CC/C(C)=C/CC/C(C)=C/CC/C(C)=C/CC1=CC(=O)C2=CC=CC=C2C1=O
- a reduced two electron carrier (MNXM36; metacycM:Donor-H2), H4*, charge 0, SMILES [H][*]([H])([H])[H]
- 2-demethylmenaquinol-8 (MNXM558; chebi:61873), C50H72O2, charge 0, SMILES CC(C)=CCC/C(C)=C/CC/C(C)=C/CC/C(C)=C/CC/C(C)=C/CC/C(C)=C/CC/C(C)=C/CC/C(C)=C/CC1=CC(O)=C2C=CC=CC2=C1O
- Acceptor (MNXM8975; keggC:C00028)

The same reaction in each source database:
- MetaCyc: demethylmenaquinol-8 + an oxidized electron carrier = 2-demethylmenaquinone-8 + a reduced two electron carrier
- ModelSEED: 2-Demethylmenaquinol 8 + Acceptor = 2-Demethylmenaquinone 8 + Donor-H2

Names: RXN-11165.c

Source identifiers: MetaCyc RXN-11165, ModelSEED rxn21451
MetaNetX MNXR116752
